TLR3: pathway-derived functional interactions
Reactome functional interaction network. Organism: Homo sapiens.

- TLR3 acts on [activation, same complex, shared input] CHUK, IKBKB, IKBKG, TRAF6.
- TLR3 acts on and is acted on by [catalysis, shared input] RPS27A, UBA52, UBB, UBC.
- TLR3 is acted on by [catalysis] BIRC2, BIRC3, UBE2D1, UBE2D2, UBE2D3.
- TLR3 is functionally linked, without direction, to [predicted, same complex] MYD88.
- TLR3 is functionally linked, without direction, to [same complex, same reaction, shared input] OPTN, RIPK1.
- TLR3 is functionally linked, without direction, to [same complex, shared input] CASP8, FADD, IKBKE, IRF3, IRF7, MAP3K7, SARM1, TAB1, TAB2, TAB3, TANK, TBK1, TICAM1, TRAF3, UNC93B1.
- TLR3 is functionally linked, without direction, to [same complex] IRAK1.
- TLR3 is functionally linked, without direction, to [same reaction] ZBP1.
- TLR3 is inhibited by (-) [inhibition, same complex, same reaction, shared input] RIPK3.